EMC4 (SGD:S000003200)
GO-CAM causal activity model. Organism: Saccharomyces cerevisiae S288C.

Annotated activities:
- EMC4 acts in protein folding in endoplasmic reticulum [PMID 19325107]
Other statements:
- EMC4 (located in endoplasmic reticulum) [PMID 14562095]
- EMC4 (part of EMC complex) [PMID 19325107]